MNXR187043: reaction in the MetaNetX namespace

Reaction: Coelenterazines + O2 = Coelenterazin-dioxetanone
Mass and charge balanced.
Compounds:
- Coelenterazines (MNXM1101041; seedM:cpd36559), C20H14N3O*3, charge 0, SMILES [*]CC1=C2N=C(CC3=CC=C([*])C=C3)C(=O)N2C=C(C2=CC=C([*])C=C2)N1
- O2 (MNXM735438; chebi:15379), O2, charge 0, SMILES O=O
- Coelenterazin-dioxetanone (MNXM744283; seedM:cpd36679), C20H14N3O3*3, charge 0, SMILES [*]CC1=NC(C2=CC=C([*])C=C2)=CN=C1NC1(CC2=CC=C([*])C=C2)OOC1=O

The same reaction in each source database:
- ModelSEED rxn46739: O2 + Coelenterazines = Coelenterazin-dioxetanone
